Boscalid
KEGG compound C18547

Properties
- Formula: C18H12Cl2N2O
- Exact mass: 342.0327
- Mol weight: 343.20

Classification
- Pesticides > Pesticides > Fungicides > Amide fungicides

Cross-references
- CAS: 188425-85-6
- PubChem: 124489221
